PGE2 signaling pathways mediate brain inflammation and injury following ischemic stroke
Prostaglandin E receptors as targets for ischemic stroke: Novel evidence and molecular mechanisms of efficacy. Lexiao Li, et al. Pharmacol Res. ;163:105238-105238. PMC7854947, F1

In response to cerebral ischemia, arachidonic acid (AA), a 20-carbon fatty acid, is released from the membrane-bound phospholipids by phospholipase A2 (PLA2) and then converted to an intermediate prostaglandin H2 (PGH2) by COX, which has two isoforms, COX-1 and COX-2. The COX-1 isozyme is constitutively expressed in most mammalian cells and tissues to maintain normal homeostasis, whereas COX-2 is usually undetectable under normal physiological conditions but quickly and robustly induced by cerebral ischemia at the injury sites. Nonsteroidal anti-inflammatory drugs (NSAIDs), such as aspirin, ibuprofen, and naproxen, act as nonselective COX inhibitors, whereas the COXIBs selectively inhibit the COX-2 isoform. Short-lived PGH2 is then quickly converted to five different types of prostanoids, i.e., prostaglandin D2 (PGD2), PGE2, and PGF2α, prostacyclin PGI2, and thromboxane TXA2 by tissue-specific prostanoid synthases. As such, PGE2 is synthesized from PGH2 by three isozymes: microsomal prostaglandin E synthase-1 (mPGES-1), mPGES-2, and cytosolic PGES (cPGES). Among these three PGES isoforms, mPGES-1 is inducible, membrane-bound, and functionally linked to COX-2 in preference to COX-1. PGE2 elevation leads to the activation of four G protein-coupled receptors (GPCRs), namely, EP1-EP4. Specifically, the EP1 receptor is associated with Gq; both EP2 and EP4 are linked to Gs; EP3 is mainly coupled to Gi, but some variants can stimulate Gs or G12/13, which activates the Rho pathway. These EP receptors together regulate neuronal inflammation and degeneration following ischemic stroke presumably through G protein-dependent pathways that are mediated by cyclic AMP (cAMP), inositol trisphosphate (IP3), diacylglycerol (DAG) and Rho factor. Correspondingly, cAMP activates protein kinase A (PKA) and exchange protein activated by cAMP (EPAC); IP3 increases the cytosolic Ca2+ levels and thereby regulate Ca2+-sensitive pathways; DAG activates certain isoforms of protein kinase C (PKC); Rho leads to the activation of Rho-associated protein kinase (ROCK). On the other hand, the activation of these GPCRs also can lead to G protein-independent pathways mediated by β-arrestin, which can be upregulated by cerebral ischemic stress. The activation of β-arrestin signaling coordinates the Beclin-1-dependent autophagy and is neuroprotective following cerebral ischemia. Note that only the major pathways are shown.
